Organism: Homo sapiens
Source: DIANA-TarBase

Experimentally supported targets (16):
- POU2F1 (POU class 2 homeobox 1)
- GREM1 (gremlin 1, DAN family BMP antagonist)
- ADAM10 (ADAM metallopeptidase domain 10)
- TNRC6A (trinucleotide repeat containing adaptor 6A)
- TMEM69 (transmembrane protein 69)
- MYDGF (myeloid derived growth factor)
- KHSRP (KH-type splicing regulatory protein)
- PHF3 (PHD finger protein 3)
- RAC1 (Rac family small GTPase 1)
- NPC2 (NPC intracellular cholesterol transporter 2)
- RGS4 (regulator of G protein signaling 4)
- ARIH1 (ariadne RBR E3 ubiquitin protein ligase 1)
- CMPK1 (cytidine/uridine monophosphate kinase 1)
- RNF38 (ring finger protein 38)
- FUS (FUS DNA/RNA binding protein)
- GRINA (glutamate ionotropic receptor NMDA type subunit associated protein 1)

microRNA: hsa-miR-891a-5p
